OR4A15 (olfactory receptor, family 4, subfamily A, member 15)
Signalling relations curated in SPIKE. Organism: Homo sapiens.

- Member of: Olfactory receptors-F4 (family)